Reaction: 1,2-Diacyl-sn-glycerol(14:0/20:5(5Z,8Z,11Z,14Z,17Z)) (MNXM1091508) + Phosphatidylethanolamine(22:6(4Z,7Z,10Z,13Z,16Z,19Z)/18:3(6Z,9Z,12Z)) (MNXM1093918) = 1-22:6(4Z,7Z,10Z,13Z,16Z,19Z)-2-lysophosphatidylethanolamine (MNXM1091658) + Triacylglycerol (14:0/20:5(5Z,8Z,11Z,14Z,17Z)/18:3(6Z,9Z,12Z)) (MNXM1094167)
Not balanced or not checked.
Compounds:
- 1,2-Diacyl-sn-glycerol(14:0/20:5(5Z,8Z,11Z,14Z,17Z)) (MNXM1091508; biggM:12dgr140205n3)
- Phosphatidylethanolamine(22:6(4Z,7Z,10Z,13Z,16Z,19Z)/18:3(6Z,9Z,12Z)) (MNXM1093918; biggM:pe226n3183n6)
- 1-22:6(4Z,7Z,10Z,13Z,16Z,19Z)-2-lysophosphatidylethanolamine (MNXM1091658; biggM:1agpe226)
- Triacylglycerol (14:0/20:5(5Z,8Z,11Z,14Z,17Z)/18:3(6Z,9Z,12Z)) (MNXM1094167; biggM:tag140205n3183n6)

The same reaction in each source database:
- BiGG: 1-22:6(4Z,7Z,10Z,13Z,16Z,19Z)-2-lysophosphatidylethanolamine + Triacylglycerol (14:0/20:5(5Z,8Z,11Z,14Z,17Z)/18:3(6Z,9Z,12Z)) = 1,2-Diacyl-sn-glycerol(14:0/20:5(5Z,8Z,11Z,14Z,17Z)) + Phosphatidylethanolamine(22:6(4Z,7Z,10Z,13Z,16Z,19Z)/18:3(6Z,9Z,12Z))

Names: Phospholipid: diacylglycerol acyltransferase (14:0/20:5(5Z,8Z,11Z,14Z,17Z)/18:3(6Z,9Z,12Z))

Source identifiers: BiGG PLDAGAT_MYRS_EPA_GLNA_PE_16_c
MetaNetX MNXR161658
